capsidiol biosynthesis

Organisms with evidence: Nicotiana attenuata, Nicotiana tabacum
Source: PlantCyc 17.0

Identifier: PWY-2921
Pathway class: Terpenoid Phytoalexin Biosynthesis; Sesquiterpenoid Biosynthesis
Linked pathways: (2E,6E)-farnesyl pyrophosphate -> trans, trans-farnesyl pyrophosphate biosynthesis
Expected taxonomic range: Solanaceae
References: PMID 11032417, 11556809, 1552862, 15522862

Summary:
General information: The biosynthesis of phytoalexins is one of the major defensive systems of higher plants. Capsidiol is the major phytoalexin produced by inoculation of green pepper and tobacco with pathogenic fungi. Capsidiol is a bicyclic dihydroxylated sesquiterpene which prevents the germination and growth of several fungal species. Key note on the enzymes: Capsidiol biosynthesis is regulated by the expression of two key enzymes: 5-epi-aristolochene synthase (EAS) catalyses the cyclisation of farnesyl diphosphate to the bicyclic intermediate 5-epi-aristolochene and is responsible for the diversion of farnesyl diphosphate from the mevalonate pathway toward antimicrobial compound biosynthesis. The regio- and stereospecific hydroxylation of 5-epi-aristolochene at positions C-1 and C-3 to capsidiol is mediated by the 5-epi-aristolochene dihydroxylase (EAH) [PMID 11556809]. Investigation of the intermediate monohydroxylated compounds suggest that the preferred order of hydroxylation by EAH is C-1 followed by C-3 [PMID 15522862].

Reaction steps:
1. (2E,6E)-farnesyl pyrophosphate => (+)-5-epi-aristolochene + pyrophosphate (EC 4.2.3.61; RXN-4781)
   enzyme: 5-epi-aristolochene synthase [Nicotiana attenuata], encoded by EAS12; evidence: PMID 12009313. Note: The EAS12 gene isolated from Nicotiana attenuata encodes a sesquiterpene cyclase with 5-epi-aristolochene synthase activity. Extracts of E.coli expressing the recombinant enzyme were shown by gas chromatography to convert trans-farnesyl diphosphate into 5-epi-aristolochene. EAS12 is one of three Nicotiana attenuata isozymes of which EAS37 is the best studied.
   enzyme: 5-epi-aristolochene synthase [Nicotiana tabacum], encoded by TEAS (EAS); evidence: PMID 1438319, 7986100. Note: The TEAS gene isolated from Nicotiana tabacum encodes a sesquiterpene cyclase. More specifically, the recombinant enzyme expressed in E.coli has a 5-epi-aristolochene synthase activity and converts trans-farnesyl diphosphate into 5-epi-aristolochene. TEAS is a soluble, apparently cytoplasmic enzyme determined by SDS/PAGE to be monomeric.
   enzyme: 5-epi-aristolochene synthase [Nicotiana attenuata], encoded by EAS34; evidence: PMID 12009313. Note: The EAS34 gene isolated from Nicotiana attenuata encodes a sesquiterpene cyclase with 5-epi-aristolochene synthase activity. Extracts of E.coli expressing the recombinant enzyme were shown by gas chromatography to convert trans-farnesyl diphosphate into 5-epi-aristolochene. EAS34 is one of three Nicotiana attenuata isozymes of which EAS37 is the most studied.
   enzyme: 5-epi-aristolochene synthase [Nicotiana attenuata], encoded by EAS37; evidence: PMID 12009313. Note: The EAS37 gene isolated from Nicotiana attenuata encodes a sesquiterpene cyclase with 5-epi-aristolochene synthase activity. Extracts of E.coli expressing the recombinant enzyme were shown by gas chromatography to convert trans-farnesyl diphosphate into 5-epi-aristolochene.
2. (+)-5-epi-aristolochene + dioxygen + a reduced [NADPH-hemoprotein reductase] => 1-deoxycapsidiol + H2O + an oxidized [NADPH-hemoprotein reductase] (RXN-4802)
   enzyme: 5-epi-aristolochene hydroxylase [Nicotiana tabacum], encoded by EAH; evidence: PMID 11556809, 15522862. Note: EAH (CYP71D20) requires NADPH and O2 for activity. Although both intermediates 1-deoxycapsidiol and 3-deoxycapsidiol can be produced/utilised by EAH, the kinetic constants are consistent with a catalytic barrier to the successive hydroxylation of the 1-deoxycapsidiol and suggest that 3-deoxycapsidiol would be the preferred monohydroxylated intermediate in the biosynthesis of capsidiol.
3. 1-deoxycapsidiol + dioxygen + a reduced [NADPH-hemoprotein reductase] => capsidiol + H2O + an oxidized [NADPH-hemoprotein reductase] (RXN-4804)
   enzyme: 1-deoxycapsidiol hydroxylase [Nicotiana tabacum], encoded by EAH; evidence: PMID 11556809, 15522862. Note: EAH (CYP71D20) requires NADPH and O2 for activity. Although both intermediates 1-deoxycapsidiol and 3-deoxycapsidiol can be produced/utilised by EAH, the kinetic constants are consistent with a catalytic barrier to the successive hydroxylation of the 1-deoxycapsidiol and suggest that 3-deoxycapsidiol would be the preferred monohydroxylated intermediate in the biosynthesis of capsidiol.
4. (+)-5-epi-aristolochene + dioxygen + a reduced [NADPH-hemoprotein reductase] => 3-deoxycapsidiol + H2O + an oxidized [NADPH-hemoprotein reductase] (RXN-4801)
   enzyme: 5-epi-aristolochene hydroxylase [Nicotiana tabacum], encoded by EAH; evidence: PMID 11556809, 15522862. Note: EAH (CYP71D20) requires NADPH and O2 for activity. Although both intermediates 1-deoxycapsidiol and 3-deoxycapsidiol can be produced/utilised by EAH, the kinetic constants are consistent with a catalytic barrier to the successive hydroxylation of the 1-deoxycapsidiol and suggest that 3-deoxycapsidiol would be the preferred monohydroxylated intermediate in the biosynthesis of capsidiol.
   follows step 1
5. 3-deoxycapsidiol + dioxygen + a reduced [NADPH-hemoprotein reductase] => capsidiol + H2O + an oxidized [NADPH-hemoprotein reductase] (RXN-4803)
   enzyme: 3-deoxycapsidiol hydroxylase [Nicotiana tabacum], encoded by EAH; evidence: PMID 11556809, 15522862. Note: EAH (CYP71D20) requires NADPH and O2 for activity. Although both intermediates 1-deoxycapsidiol and 3-deoxycapsidiol can be produced/utilised by EAH, the kinetic constants are consistent with a catalytic barrier to the successive hydroxylation of the 1-deoxycapsidiol and suggest that 3-deoxycapsidiol would be the preferred monohydroxylated intermediate in the biosynthesis of capsidiol.

Genes (5): EAS12, TEAS, EAS34, EAS37, EAH
